Butanoate metabolism in Ralstonia nicotianae (strain ATCC BAA-1114 / GMI1000) (Ralstonia solanacearum)

Class: Lipid metabolism

Member: D-(-)-3-hydroxybutyrate oligomer hydrolase, gene RSc1334, UniProt Q8XZR1, EC 3.1.1.22
  (3R)-hydroxybutanoate dimer + H2O = 2 (R)-3-hydroxybutanoate + H(+) [RHEA:10172]
  Location: Secreted
  Evidence for the pathway: by sequence model
